Left side:
- L-homoserine [L-homoserine zwitterion] (inside): CHEBI:57476; formula C4H9NO3, charge 0; SMILES [NH3+][C@@H](CCO)C(=O)[O-]
- H(+) [hydron] (outside): CHEBI:15378; formula H, charge 1; SMILES [H+]
Right side:
- L-homoserine [L-homoserine zwitterion] (outside): CHEBI:57476; formula C4H9NO3, charge 0; SMILES [NH3+][C@@H](CCO)C(=O)[O-]
- H(+) [hydron] (inside): CHEBI:15378; formula H, charge 1; SMILES [H+]
Reaction SMILES (left to right): [NH3+][C@@H](CCO)C(=O)[O-].[H+]>>[NH3+][C@@H](CCO)C(=O)[O-].[H+]
Status: approved, transport across a membrane, chemically balanced.

Literature: PMID:10386596, PMID:12648727

These participants make up RHEA:29003: L-homoserine(in) + H(+)(out) = L-homoserine(out) + H(+)(in)
Cross-references: EcoCyc TRANS-RXN-242; MetaCyc TRANS-RXN-242
